MNXR162305: Protoporphyrinogen oxidase(anaerobic),mitochondrial

Reaction: protoporphyrin IX (MNXM1364476) + 3 H(+) (MNXM1) + 3 NADPH (MNXM738702) = protoporphyrinogen IX (MNXM351) + 3 NADP(+) (MNXM5)
Mass and charge balanced.
Compounds:
- protoporphyrin IX (MNXM1364476; chebi:57306), C34H32N4O4, charge -2, SMILES C=CC1=C(C)C2=N/C1=C\C1=C(C)C(CCC(=O)[O-])=C(/C=C3\N=C(/C=C4\N/C(=C\2)C(C=C)=C4C)C(C)=C3CCC(=O)[O-])N1
- H(+) (MNXM1; mnx:PROTON), H, charge 1, SMILES [H+]
- NADPH (MNXM738702; chebi:57783), C21H26N7O17P3, charge -4, SMILES NC(=O)C1=CN([C@@H]2O[C@H](COP(=O)([O-])OP(=O)([O-])OC[C@H]3O[C@@H](N4C=NC5=C4N=CN=C5N)[C@H](OP(=O)([O-])[O-])[C@@H]3O)[C@@H](O)[C@H]2O)C=CC1
- protoporphyrinogen IX (MNXM351; chebi:57307), C34H38N4O4, charge -2, SMILES C=CC1=C2CC3=C(C)C(C=C)=C(CC4=C(C)C(CCC(=O)[O-])=C(CC5=C(CCC(=O)[O-])C(C)=C(CC(=C1C)N2)N5)N4)N3
- NADP(+) (MNXM5; chebi:58349), C21H25N7O17P3, charge -3, SMILES NC(=O)C1=CC=C[N+]([C@@H]2O[C@H](COP(=O)([O-])OP(=O)([O-])OC[C@H]3O[C@@H](N4C=NC5=C4N=CN=C5N)[C@H](OP(=O)([O-])[O-])[C@@H]3O)[C@@H](O)[C@H]2O)=C1

The same reaction in each source database:
- BiGG PPPGO6m (Protoporphyrinogen oxidase(anaerobic),mitochondrial): 3 H+ + 3 Nicotinamide adenine dinucleotide phosphate - reduced + Protoporphyrin = 3 Nicotinamide adenine dinucleotide phosphate + Protoporphyrinogen IX
